Organism: Caulobacter sp. (strain K31)

Member: Fructose-1,6-bisphosphatase class 1, gene fbp (Caul_3013), UniProt B0T0R1, EC 3.1.3.11
  beta-D-fructose 1,6-bisphosphate + H2O = beta-D-fructose 6-phosphate + phosphate [RHEA:11064]
  Cofactors: Mg(2+)
  Location: Cytoplasm
  Evidence for the pathway: by sequence model
Member: Glucose-6-phosphate isomerase, gene pgi (Caul_4688), UniProt B0T2Y6, EC 5.3.1.9
  alpha-D-glucose 6-phosphate = beta-D-fructose 6-phosphate [RHEA:11816]
  Location: Cytoplasm
  Evidence for the pathway: by sequence model

Pathway: gluconeogenesis (carbohydrate biosynthesis) in Caulobacter sp. (strain K31).
